EC 1.4.9.1: methylamine dehydrogenase (amicyanin) (BRENDA) (part 1 of 3)
Synonyms: amine dehydrogenase, amine: oxidoreductase (acceptor deaminating), dehydrogenase, amine, Heme 2, MADH, methylamine dehydrogenase, primary-amine dehydrogenase, QH-AmDH, QHNDH, quinohaemoprotein amine dehydrogenase, quinohemoprotein amine dehydrogenase, quinohemoprotein amine dehydrogenases, sQH-AmDH
BRENDA pathways: alanine metabolism
KEGG pathways: Arginine and proline metabolism; Methane metabolism; Microbial metabolism in diverse environments; Phenylalanine metabolism
MetaCyc pathways: methylamine degradation I; phenylethylamine degradation II

Shinagawa, E.; Matsushita, K.; Nakashima, K.; Adachi, O.; Ameyama, M. Crystallization and properties of amine dehydrogenase from Pseudomonas sp. (1988), Agric. Biol. Chem., 52, 2255-2263.
Organisms: Pseudomonas sp.
Substrates and products: benzylamine + acceptor + H2O -> benzaldehyde + NH3 + reduced acceptor; butylamine + acceptor + H2O -> butanal + NH3 + reduced acceptor; n-pentylamine + acceptor + H2O -> pentanal + NH3 + reduced acceptor; phenylethylamine + acceptor + H2O -> phenylacetaldehyde + NH3 + reduced acceptor; propylamine + acceptor + H2O -> propionaldehyde + NH3 + reduced acceptor; RCH2NH2 + acceptor + H2O -> RCHO + NH3 + reduced acceptor (acceptor 2,6-dichlorophenolindophenol); RCH2NH2 + acceptor + H2O -> RCHO + NH3 + reduced acceptor (acceptor phenazine methosulfate); RCH2NH2 + acceptor + H2O -> RCHO + NH3 + reduced acceptor (acceptor 3-(4,5-dimethyl-2-thiazolyl)-2,5-diphenyl-2H-tetrazolium bromide and potassium ferricyanide)
Cofactors: pyrroloquinoline quinone (covalently bound)
Inhibitors (-): n-Butyraldehyde
Specific activity: 13.5 µmol/min/mg
Subunits: dimer (1 * 60000 + 1 * 39000, SDS-PAGE)
Molecular weight: 39000 Da (1 * 60000 + 1 * 39000, SDS-PAGE); 60000 Da (1 * 60000 + 1 * 39000, SDS-PAGE); 100000 Da (gel filtration)
pH optimum: 7.5 (n-butylamine); 9 (putrescine)
pH stability: 6-11 (2 weeks, room temperature)
Thermal stability: 50 °C (10 min)
Stability: no difference in temperature-stability and pH-stability at 1 mg protein/ml and 0.0005 mg/ml

Niimura, Y.; Omori, T.; Minoda, Y. Purification and properties of an amine dehydrogenase from Pseudomonas K95 grown on 1,12-diaminododecane (DAD) (1986), Agric. Biol. Chem., 50, 1445-1451.
Organisms: Pseudomonas sp., Pseudomonas sp. K95
Protein: K95 [Pseudomonas sp., Pseudomonas sp. K95]
Substrates and products: 1,12-diaminododecane + acceptor + H2O -> ? + NH3 + reduced acceptor [Pseudomonas sp.]; 1,8-diaminooctane + H2O + acceptor -> ? [Pseudomonas sp., Pseudomonas sp. K95]; 12-aminododecane + acceptor + H2O -> dodecanal + NH3 + reduced acceptor [Pseudomonas sp.]; 12-aminododecanoic acid + acceptor + H2O <=> ? [Pseudomonas sp.]; broad specificity [Pseudomonas sp., Pseudomonas sp. K95]; nonspecific oxidizing both short and long primary monoamines and diamines, polyamines, L-noradrenaline, histamine, benzylamine and di-n-hexylamine [Pseudomonas sp., Pseudomonas sp. K95]; n-hexylamine + acceptor + H2O -> hexanal + NH3 + reduced acceptor [Pseudomonas sp., Pseudomonas sp. K95]; n-nonylamine + acceptor + H2O -> nonanal + NH3 + reduced acceptor [Pseudomonas sp.]; RCH2NH2 + acceptor + H2O -> RCHO + NH3 + reduced acceptor (acceptor phenazine methosulfate) [Pseudomonas sp., Pseudomonas sp. K95]
Inhibitors (-): isoniazid [Pseudomonas sp.]; N-ethylmaleimide [Pseudomonas sp.]; Neocuproine (slight) [Pseudomonas sp.]; Quinine (slight) [Pseudomonas sp.]; Semicarbazide [Pseudomonas sp.]
KM: 0.003 mM for 1,12-diaminododecane [Pseudomonas sp.]; 0.033 mM for 12-aminododecanoic acid [Pseudomonas sp.]
Specific activity: 3.9 µmol/min/mg [Pseudomonas sp.]
Subunits: monomer (1 * 47000, SDS-PAGE) [Pseudomonas sp.]
Molecular weight: 47000 Da (1 * 47000, SDS-PAGE) [Pseudomonas sp.]; 56000 Da (gel filtration) [Pseudomonas sp.]
pH optimum: 7 (1,12-diaminododecane) [Pseudomonas sp.]; 8 (12-aminododecanoic acid) [Pseudomonas sp.]
Temperature optimum: 40 °C (1,12-diaminododecane) [Pseudomonas sp.]

Boulton, C.A.; Large, P.J. Properties of Pseudomonas AM1 primary-amine dehydrogenase immobilized on agarose (1979), Biochim. Biophys. Acta, 570, 22-30.
Organisms: Pseudomonas sp., Pseudomonas sp. AM1
Protein: AM1 [Pseudomonas sp., Pseudomonas sp. AM1]
Inhibitors (-): immobilized enzyme: little change in sensitivity to inhibition [Pseudomonas sp.]
Specific activity: 3.5 µmol/min/mg [Pseudomonas sp.]
pH optimum: 7.4 (methylamine) [Pseudomonas sp.]
Thermal stability: 84 °C (30 min, 40% loss of activity (immobilized enzyme), about 85% loss of activity (soluble enzyme)) [Pseudomonas sp.]
Stability: immobilized enzyme [Pseudomonas sp.]

Eady, R.R.; Large, P.J. Purification and properties of an amine dehydrogenase from Pseudomonas AM1 and its role in growth on methylamine (1968), Biochem. J., 106, 245-255.
Organisms: Pseudomonas sp.
Protein: AM1 cells grown in methylamine, inducible enzyme, absent in succinate-grown cells
Substrates and products: broad specificity; RCH2NH2 + acceptor + H2O -> RCHO + NH3 + reduced acceptor (acceptor phenazine methosulfate)
Metals and ions: Ca2+ (slight); Co2+ (slight); Mn2+ (slight); Na+ (slight)
Inhibitors (-): Cuprizone; hydroxylamine; isoniazid; p-chloromercuribenzoate; Quinacrine; Semicarbazide
Specific activity: 3.5 µmol/min/mg
pH stability: 2.6-10.6 (75 min)
Thermal stability: 80 °C (15 min, stable, inactivated above)
Stability: freezing and thawing, stable
Storage: -15°C, 1 mg/ml protein concentration

Durham, D.R.; Perry, J.J. Amine dehydrogenase of Pseudomonas putida: properties of the heme-prosthetic group (1978), J. Bacteriol., 135, 981-986.
Organisms: Pseudomonas putida
Substrates and products: broad specificity
Cofactors: heme c (heme present only in the heavier of 2 subunits); heme c (hemoprotein which contains 2.01 mol per mol of enzyme)
Metals and ions: Ca2+
Inhibitors (-): Cuprizone; isoniazid; KCN; Semicarbazide

Durham, D.R.; Perry, J.J. Purification and characterization of a heme-containing amine dehydrogenase from Pseudomonas putida (1978), J. Bacteriol., 134, 837-843.
Organisms: Pseudomonas putida
Substrates and products: broad specificity; little or no activity with isoamines, L-ornithine, L-lysine and certain diamines or polyamines; RCH2NH2 + acceptor + H2O -> RCHO + NH3 + reduced acceptor (cytochrome c or artificial electron acceptor)
Cofactors: heme c (hemoprotein which contains 2.01 mol per mol of enzyme)
Metals and ions: Ca2+ (no effect); Co2+ (slight); Mn2+; Na+ (no effect); Zn2+
Inhibitors (-): 8-hydroxyquinoline (slight); Cuprizone; hydroxylamine; iodoacetate; isoniazid; KCN; p-chloromercuribenzoate; Quinacrine; Semicarbazide
Specific activity: 4.67 µmol/min/mg
Subunits: dimer (1 * 58000 + 1 * 42000, SDS-PAGE)
Molecular weight: 42000 Da (1 * 58000 + 1 * 42000, SDS-PAGE); 58000 Da (1 * 58000 + 1 * 42000, SDS-PAGE); 95300 Da (sedimentation equilibrium); 112000 Da (gel filtration)

Durham, D.R.; Perry, J.J. The inducible amine dehydrogenase in Pseudomonas putida NP and its role in the metabolism of benzylamine (1978), J. Gen. Microbiol., 105, 39-44.
Organisms: Pseudomonas putida
Protein: inducible enzyme
Substrates and products: broad specificity; not: FMN, NAD+, NADP+; RCH2NH2 + acceptor + H2O -> RCHO + NH3 + reduced acceptor (acceptor phenazine methosulfate); RCH2NH2 + acceptor + H2O -> RCHO + NH3 + reduced acceptor (acceptor 2,6-dichlorophenol-indophenol, ferricyanide or cytochrome c)
Thermal stability: 65 °C (3 min, 97% loss of activity)

Cerniglia, C.E.; Perry, J.J. Metabolism of n-propylamine, isopropylamine, and 1,3-propane diamine by Mycobacterium convolutum (1975), J. Bacteriol., 124, 285-289.
Organisms: Mycobacterium convolutum
Protein: inducible enzyme
Substrates and products: methylamine + acceptor + H2O -> methanal + NH3 + reduced acceptor; broad specificity
Molecular weight: 38500 Da (gel filtration)

De Beer, R.; Duine, J.A.; Frank, J.; Large, P.J. The prosthetic group of methylamine dehydrogenase from Pseudomonas AM1: evidence for a quinone structure (1980), Biochim. Biophys. Acta, 622, 370-374.
Organisms: Pseudomonas sp., Pseudomonas sp. AM1
Cofactors: quinone contains a quinone similar to but not identical with the prosthetic group of EC 1.1.99.8 [Pseudomonas sp.]
Organism: AM1 []

Eady, R.R.; Large, P.J. Microbial oxidation of amines. Spectral and kinetic properties of the primary amine dehydrogenase of Pseudomonas AM1 (1971), Biochem. J., 123, 757-771.
Organisms: Pseudomonas sp., Pseudomonas sp. AM1
Protein: AM1 [Pseudomonas sp., Pseudomonas sp. AM1]
Inhibitors (-): Borohydride [Pseudomonas sp.]
Specific activity: 3.86 µmol/min/mg [Pseudomonas sp.]
Molecular weight: 133000 Da (ultracentrifugation) [Pseudomonas sp.]
Stability: dialysis against diethyldithiocarbamate, stable [Pseudomonas sp.]

Brooks, H.B.; Jones, L.H.; Davidson, V.L. Deuterium kinetic isotope effect and stopped-flow kinetic studies of the quinoprotein methylamine dehydrogenase (1993), Biochemistry, 32, 2725-2729.
Organisms: Paracoccus denitrificans
Substrates and products: methylamine + acceptor + H2O -> methanal + NH3 + reduced acceptor; RCH2NH2 + acceptor + H2O -> RCHO + NH3 + reduced acceptor (acceptor 2,6-dichlorophenolindophenol); RCH2NH2 + acceptor + H2O -> RCHO + NH3 + reduced acceptor (acceptor phenazine ethosulfate or amicyanin)
Cofactors: tryptophan tryptophylquinone (contains a tryptophan tryptophylquinone prosthetic group)
KM: 0.0059 mM for methylamine (with amicyanin as electron acceptor); 0.0064 mM for methylamine (with phenylazine as electron acceptor)
kcat: 13.6 s-1 for methylamine (with phenylazine as electron acceptor); 48.5 s-1 for methylamine (with amicyanin as electron acceptor)

Gorren, A.C.F.; Duine, J.A. The effects of pH and cations on the spectral and kinetic properties of methylamine dehydrogenase from Thiobacillus versutus (1994), Biochemistry, 33, 12202-12209.
Organisms: Paracoccus versutus
Natural substrates and products: methylamine + amicyanin + H2O -> formaldehyde + reduced amicyanin + NH3 (amicyanin is the in vivo electron acceptor)
Substrates and products: RCH2NH2 + acceptor + H2O -> RCHO + NH3 + reduced acceptor
Metals and ions: cations inhibit reduction of oxidized MADH at pH 8, monovalent cations increase oxidation rate, divalent cations decrease oxidation rate
kcat: 30 s-1 for methylamine (with amicyanin as electron acceptor at pH 7); 55 s-1 for methylamine (with amicyanin as electron acceptor at pH 10)
pH optimum: 7.5 (methylamine)

Ubbink, M.; Hunt, N.I.; Hill, H.A.O.; Canters, G.W. Kinetics of the reduction of wild-type and mutant cytochrome c-550 by methylamine dehydrogenase and amicyanin from Thiobacillus versutus (1994), Eur. J. Biochem., 222, 561-571.
Organisms: Paracoccus versutus
Substrates and products: methylamine + H2O + cytochrome c-550 <=> formaldehyde + NH3 + reduced cytochrome c-550; RCH2NH2 + acceptor + H2O -> RCHO + NH3 + reduced acceptor (acceptor cytochrome c-550)
KM: 0.042 mM for cytochrome c-550
kcat: 2.3 s-1 for cytochrome c-550
Variants: K14E (mutation of cytochrome c-550); K14Q (mutation of cytochrome c-550)
Cloning: heterologous expression of cytochrome c-550 in Escherichia coli

Labesse, G.; Ferrari, D.; Chen, Z.W.; Rossi, G.L.; Kuusk, V.; McIntire, W.S.; Mathews, F.S. Crystallographic and spectroscopic studies of native, aminoquinol, and monovalent cation-bound forms of methylamine dehydrogenase from Methylobacterium extorquens AM1 (1998), J. Biol. Chem., 273, 25703-25712.
Organisms: Methylorubrum extorquens, Methylorubrum extorquens ATCC 14718 / DSM 1338 / JCM 2805 / NCIMB 9133 / AM1
Protein: AM1 [Methylorubrum extorquens, Methylorubrum extorquens ATCC 14718 / DSM 1338 / JCM 2805 / NCIMB 9133 / AM1]
Cofactors: tryptophan tryptophylquinone [Methylorubrum extorquens]
Subunits: tetramer (2 * 14000 + 2 * 41000, X-ray crystallography) [Methylorubrum extorquens]
Molecular weight: 13960 Da (L subunit, MALDI) [Methylorubrum extorquens]; 13970 Da (L subunit, calculated from sequence) [Methylorubrum extorquens]; 14000 Da (2 * 14000 + 2 * 41000, X-ray crystallography) [Methylorubrum extorquens]; 41000 Da (2 * 14000 + 2 * 41000, X-ray crystallography) [Methylorubrum extorquens]; 41160 Da (H subunit, calculated from sequence) [Methylorubrum extorquens]; 41170 Da (H subunit, MALDI) [Methylorubrum extorquens]
Crystal structure: one week in 19% PEG4000, 70 mM acetate buffer, pH 4.1 [Methylorubrum extorquens]

Takagi, K.; Torimura, M.; Kawaguchi, K.; Kano, K.; Ikeda, T. Biochemical and electrochemical characterization of quinohemoprotein amine dehydrogenase from Paracoccus denitrificans (1999), Biochemistry, 38, 6935-6942.
Organisms: Paracoccus denitrificans, Paracoccus denitrificans IFO 12442
Substrates and products: benzylamine + acceptor + H2O -> benzaldehyde + NH3 + reduced acceptor [Paracoccus denitrificans, Paracoccus denitrificans IFO 12442]; butylamine + acceptor + H2O -> butanal + NH3 + reduced acceptor [Paracoccus denitrificans, Paracoccus denitrificans IFO 12442]; ethylamine + acceptor + H2O -> acetaldehyde + NH3 + reduced acceptor [Paracoccus denitrificans]; methylamine + acceptor + H2O -> methanal + NH3 + reduced acceptor [Paracoccus denitrificans, Paracoccus denitrificans IFO 12442]; methylamine + H2O + 2,6-dichloroindophenol <=> formaldehyde + NH3 + reduced 2,6-dichloroindophenol [Paracoccus denitrificans]; methylamine + H2O + 2,6-dichloroindophenol + phenazine ethosulfate <=> formaldehyde + NH3 + reduced phenazine ethosulfate + ? [Paracoccus denitrificans]; methylamine + H2O + K3Fe(CN)6 <=> formaldehyde + NH3 + reduced K3Fe(CN)6 [Paracoccus denitrificans]; phenylethylamine + acceptor + H2O -> phenylacetaldehyde + NH3 + reduced acceptor [Paracoccus denitrificans]; propylamine + acceptor + H2O -> propionaldehyde + NH3 + reduced acceptor [Paracoccus denitrificans, Paracoccus denitrificans IFO 12442]; RCH2NH2 + acceptor + H2O -> RCHO + NH3 + reduced acceptor (acceptor potassium ferricyanide, phenazine ethosulfate, 2,6-dichlorophenolindophenol) [Paracoccus denitrificans, Paracoccus denitrificans IFO 12442]
Cofactors: heme c (contains 1 mol heme c per mol enzyme in the alpha subunit) [Paracoccus denitrificans]; quinoid cofactor (alpha subunit contains unknown quinoid cofactor) [Paracoccus denitrificans]
Inhibitors (-): hydrazine [Paracoccus denitrificans]; hydroxylamine [Paracoccus denitrificans]; phenylhydrazine [Paracoccus denitrificans]; Semicarbazide [Paracoccus denitrificans]
KM: 0.014 mM for phenazine ethosulfate [Paracoccus denitrificans]; 0.1 mM for ethylamine [Paracoccus denitrificans]; 0.12 mM for 2,6-dichloroindophenol [Paracoccus denitrificans]; 0.78 mM for K3Fe(CN)6 [Paracoccus denitrificans]; 1.3 mM for methylamine [Paracoccus denitrificans]
kcat: 1.5 s-1 for 2,6-dichloroindophenol [Paracoccus denitrificans]; 7.1 s-1 for phenazine ethosulfate [Paracoccus denitrificans]; 13 s-1 for ethylamine [Paracoccus denitrificans]; 14 s-1 for methylamine [Paracoccus denitrificans]; 15 s-1 for K3Fe(CN)6 [Paracoccus denitrificans]; 22 s-1 for benzylamine [Paracoccus denitrificans]; 22 s-1 for Butylamine [Paracoccus denitrificans]; 26 s-1 for phenethylamine [Paracoccus denitrificans]; 27 s-1 for Propylamine [Paracoccus denitrificans]
Localisation: periplasm [Paracoccus denitrificans]
Subunits: dimer (alpha,beta, 1 * 59500 + 1 * 36500, SDS-PAGE) [Paracoccus denitrificans]
Molecular weight: 36500 Da (alpha,beta, 1 * 59500 + 1 * 36500, SDS-PAGE) [Paracoccus denitrificans]; 59500 Da (alpha,beta, 1 * 59500 + 1 * 36500, SDS-PAGE) [Paracoccus denitrificans]; 100000 Da (gel filtration) [Paracoccus denitrificans]
Names used: QH-AmDH (different from MADH) [Paracoccus denitrificans]; quinohemoprotein amine dehydrogenase (different from MADH) [Paracoccus denitrificans]

Sun, D.; Davidson, V.L. Re-engineering monovalent cation binding sites of methylamine dehydrogenase: effects on spectral properties and gated electron transfer (2001), Biochemistry, 40, 12285-12291.
Organisms: Paracoccus denitrificans
Metals and ions: monovalent cations affect spectral properties and rate of gated electron transfer from reduced enzyme to electron acceptor
Variants: F55A (mutation of the alpha subunit); F55E (mutation of the alpha subunit)
Cloning: heterologous expression of mutated alpha subunit in Rhodobacter sphaeroides
Application: analysis (immobilized enzyme used as histamine biosensor)

Bao, L.; Sun, D.; Tachikawa, H.; Davidson, V.L. Improved sensitivity of a histamine sensor using an engineered methylamine dehydrogenase (2002), Anal. Chem., 74, 1144-1148.
Organisms: Paracoccus denitrificans
Substrates and products: histamine + acceptor + H2O -> ? + NH3 + reduced acceptor
Variants: F55A (mutation of the alpha subunit)

Satoh, A.; Kim, J.K.; Miyahara, I.; Devreese, B.; Vandenberghe, I.; Hacisalihoglu, A.; Okajima, T.; Kuroda, S.i.; Adachi, O.; Duine, J.A.; Van Beeumen, J.; Tanizawa, K.; Hirotsu, K. Crystal structure of quinohemoprotein amine dehydrogenase from Pseudomonas putida: identification of a novel quinone cofactor encaged by multiple thioether cross-bridges (2002), J. Biol. Chem., 277, 2830-2834.
Organisms: Pseudomonas putida
Cofactors: cysteine tryptophylquinone (in gamma subunit); heme c (contains a di-heme cytochrome c in the alpha subunit)
Subunits: trimer (alpha,beta,gamma, X-ray crystallography)

Datta, S.; Ikeda, T.; Kano, K.; Mathews, F.S. Structure of the phenylhydrazine adduct of the quinohemoprotein amine dehydrogenase from Paracoccus denitrificans at 1.7 A resolution (2003), Acta Crystallogr. Sect. D, 59, 1551-1556.
Organisms: Paracoccus denitrificans
Cofactors: cysteine tryptophylquinone (cofactor is derived from a pair of gene-encoded amino acids by post-translational modification)
Inhibitors (-): phenylhydrazine (O6 of cysteine tryptophylquinone is the site of inhibitory attack by phenylhydrazine)
Crystal structure: crystals are grown in presence of 100 mM sodium citrate, pH 5.6, 18% PEG 4000 and 21% t-butyl alcohol. Complex of enzyme with the inhibitor phenylhydrazine determined at 1.7 A resolution
Names used: QHNDH

Sun, D.; Chen, Z.W.; Mathews, F.S.; Davidson, V.L. Mutation of alphaPhe55 of methylamine dehydrogenase alters the reorganization energy and electronic coupling for its electron transfer reaction with amicyanin (2002), Biochemistry, 41, 13926-13933.
Organisms: Paracoccus denitrificans
Substrates and products: methylamine + acceptor + H2O -> formaldehyde + NH3 + reduced acceptor (acceptor: amicyanin)
Cofactors: tryptophan tryptophylquinone
Variants: alphaF55A (mutation increases the rate of the electron transfer reaction from the fully reduced tryptophan tryptophylquinone tryptophan tryptophylquinone methylamine dehydrogenase to amicyanin. Little difference in the overal structure of alphaF55A in complex with its electron acceptors, amicyanin and cytochrome c-551i, relative to the native complex. There are significant changes in the solvent content of the active site and substrate channel)
Crystal structure: sitting drop method, crystal structure of alphaF55A in complex with its electron acceptors, amicyanin and cytochrome c-551i. Little difference in the overal structure is seen, relative to the native complex. There are significant changes in the solvent content of the active site and substrate channel. Crystal structure of alphaF55A with phenylhydrazine covalently bound to tryptophan tryptophylquinone in the active site
Names used: MADH

Sun, D.; Ono, K.; Okajima, T.; Tanizawa, K.; Uchida, M.; Yamamoto, Y.; Mathews, F.S.; Davidson, V.L. Chemical and kinetic reaction mechanisms of quinohemoprotein amine dehydrogenase from Paracoccus denitrificans (2003), Biochemistry, 42, 10896-10903.
Organisms: Paracoccus denitrificans
Substrates and products: 2-phenylethylamine + acceptor + H2O -> 2-phenylacetaldehyde + NH3 + reduced acceptor (acceptor: phenazine ethosulfate/2,6-dichlorophenolindophenol); benzylamine + acceptor + H2O -> benzaldehyde + NH3 + reduced acceptor (acceptor: phenazine ethosulfate/2,6-dichlorophenolindophenol); butylamine + acceptor + H2O -> butanal + NH3 + reduced acceptor (acceptor: phenazine ethosulfate/2,6-dichlorophenolindophenol); methylamine + acceptor + H2O -> formaldehyde + NH3 + reduced acceptor (acceptor: phenazine ethosulfate/2,6-dichlorophenolindophenol)
Cofactors: cysteine tryptophylquinone; heme c (two heme c cofactors mediate the transfer of the substrate-derived electrons from cysteine tryptophylquinone to an external electron acceptor)
kcat: turnover numbers for deuterated substrates; 3.1 s-1 for 2-Phenylethylamine (pH 7.5, 30°C); 3.8 s-1 for benzylamine (pH 7.5, 30°C); 5.8 s-1 for Butylamine (pH 7.5, 30°C)
Names used: QHNDH; quinohemoprotein amine dehydrogenase

Davidson, V.L. Probing mechanisms of catalysis and electron transfer by methylamine dehydrogenase by site-directed mutagenesis of alpha Phe55 (2003), Biochim. Biophys. Acta, 1647, 230-233.
Organisms: Paracoccus denitrificans
Substrates and products: 1,6-diaminohexane + acceptor + H2O -> ? (acceptor: phenazine ethosulfate/2,6-dichlorophenolindophenol); 1,7-diaminoheptane + acceptor + H2O -> ? (acceptor: phenazine ethosulfate/2,6-dichlorophenolindophenol); 1-aminopentane + acceptor + H2O -> pentanal + NH3 + reduced acceptor (acceptor: phenazine ethosulfate/2,6-dichlorophenolindophenol); butylamine + acceptor + H2O -> butanal + NH3 + reduced acceptor (acceptor: phenazine ethosulfate/2,6-dichlorophenolindophenol); ethylamine + acceptor + H2O -> acetaldehyde + NH3 + reduced acceptor (acceptor: phenazine ethosulfate/2,6-dichlorophenolindophenol); methylamine + acceptor + H2O -> formaldehyde + NH3 + reduced acceptor (acceptor: phenazine ethosulfate/2,6-dichlorophenolindophenol); propylamine + acceptor + H2O -> propionaldehyde + NH3 + reduced acceptor (acceptor: phenazine ethosulfate/2,6-dichlorophenolindophenol)
Cofactors: tryptophan tryptophylquinone (each beta-subunit possesses a prosthetic group)
KM: 0.004 mM for 1-aminopentane (pH 7.5, 30°C, mutant enzyme betaI107N); 0.006 mM for Propylamine (pH 7.5, 30°C, mutant enzyme betaI107V); 0.007 mM for 1,7-Diaminoheptane (pH 7.5, 30°C, mutant enzyme alphaF55A); 0.007 mM for Butylamine (pH 7.5, 30°C, mutant enzyme betaI107N); 0.008 mM for Propylamine (pH 7.5, 30°C, mutant enzyme betaI107N); 0.009 mM for methylamine (pH 7.5, 30°C, wild-type enzyme); 0.019 mM for ethylamine (pH 7.5, 30°C, wild-type enzyme); 0.021 mM for 1,6-diaminohexane (pH 7.5, 30°C, mutant enzyme alphaF55A); 0.031 mM for 1,6-diaminohexane (pH 7.5, 30°C, mutant enzyme betaI107N); 0.036 mM for Propylamine (pH 7.5, 30°C, wild-type enzyme); 0.047 mM for 1-aminopentane (pH 7.5, 30°C, mutant enzyme alphaF55A); 0.057 mM for 1,7-Diaminoheptane (pH 7.5, 30°C, mutant enzyme alphaF55I); 0.06 mM for methylamine (pH 7.5, 30°C, mutant enzyme alphaF55I); 0.068 mM for 1,7-Diaminoheptane (pH 7.5, 30°C, mutant enzyme betaI107N); 0.069 mM for methylamine (pH 7.5, 30°C, mutant enzyme betaI107V); 0.088 mM for Butylamine (pH 7.5, 30°C, mutant enzyme betaI107V); 0.099 mM for 1,6-diaminohexane (pH 7.5, 30°C, mutant enzyme alphaF55I); 0.13 mM for 1-aminopentane (pH 7.5, 30°C, mutant enzyme betaI107V); 0.17 mM for 1,6-diaminohexane (pH 7.5, 30°C, mutant enzyme betaI107V); 0.2 mM for Propylamine (pH 7.5, 30°C, mutant enzyme alphaF55I); 0.24 mM for Butylamine (pH 7.5, 30°C, mutant enzyme alphaF55A); 0.25 mM for 1-aminopentane (pH 7.5, 30°C, mutant enzyme alphaF55I); 0.25 mM for methylamine (pH 7.5, 30°C, mutant enzyme betaI107N); 0.29 mM for 1,7-Diaminoheptane (pH 7.5, 30°C, mutant enzyme betaI107V); 0.34 mM for ethylamine (pH 7.5, 30°C, mutant enzyme betaI107V); 0.36 mM for ethylamine (pH 7.5, 30°C, mutant enzyme alphaF55I); 0.37 mM for Butylamine (pH 7.5, 30°C, mutant enzyme alphaF55I); 0.38 mM for 1,7-Diaminoheptane (pH 7.5, 30°C, wild-type enzyme); 0.72 mM for 1,6-diaminohexane (pH 7.5, 30°C, wild-type enzyme); 0.84 mM for ethylamine (pH 7.5, 30°C, mutant enzyme betaI107N); 0.87 mM for Butylamine (pH 7.5, 30°C, wild-type enzyme); 1.3 mM for Propylamine (pH 7.5, 30°C, mutant enzyme alphaF55A); 2.5 mM for 1-aminopentane (pH 7.5, 30°C, wild-type enzyme); 9.2 mM for ethylamine (pH 7.5, 30°C, mutant enzyme alphaF55A); 14.9 mM for methylamine (pH 7.5, 30°C, mutant enzyme alphaF55A)
Variants: alphaF55A (mutation decreases the affinity for binding of monovalent cations, Na+ or K+. 1656fold increase in Km-value for methylamine compared to wild-type enzyme, 484fold increase in Km-value for ethylamine compared to wild-type enzyme, 36fold increase in Km-value for propylamine compared to wild-type enzyme, 3.6fold decrease in Km-value for butylamine compared to wild-type enzyme, 53.2fold decrease in Km-value for 1-aminopentane compared to wild-type enzyme, 34.3fold decrease in Km-value for 1-6-diaminohexane compared to wild-type enzyme, 54.3fold decrease in Km-value for 1,7-diaminoheptane compared to wild-type enzyme); alphaF55I (mutation has no effect on binding of monovalent cation. 1.2fold decrease in Km-value for methylamine compared to wild-type enzyme, 18.9fold increase in Km-value for ethylamine compared to wild-type enzyme, 5.6fold increase in Km-value for propylamine compared to wild-type enzyme, 4.2fold decrease in Km-value for butylamine compared to wild-type enzyme, 10fold decrease in Km-value for 1-aminopentane compared to wild-type enzyme, 7.3fold decrease in Km-value for 1-6-diaminohexane compared to wild-type enzyme, 6.7fold decrease in Km-value for 1,7-diaminoheptane compared to wild-type enzyme); betaI107N (27.8fold increase in Km-value for methylamine compared to wild-type enzyme, 44.2fold increase in Km-value for ethylamine compared to wild-type enzyme, 8.5fold decrease in Km-value for propylamine compared to wild-type enzyme, 124fold decrease in Km-value for butylamine compared to wild-type enzyme, 62.5fold decrease in Km-value for 1-aminopentane compared to wild-type enzyme, 23.2fold decrease in Km-value for 1-6-diaminohexane compared to wild-type enzyme, 5.6fold decrease in Km-value for 1,7-diaminoheptane compared to wild-type enzyme); betaI107V (7.7fold increase in Km-value for methylamine compared to wild-type enzyme, 17.9fold increase in Km-value for ethylamine compared to wild-type enzyme, 6fold decrease in Km-value for propylamine compared to wild-type enzyme, 9.9fold decrease in Km-value for butylamine compared to wild-type enzyme, 19.2fold decrease in Km-value for 1-aminopentane compared to wild-type enzyme, 4.2fold decrease in Km-value for 1-6-diaminohexane compared to wild-type enzyme, 1.3fold decrease in Km-value for 1,7-diaminoheptane compared to wild-type enzyme)
Names used: MADH; methylamine dehydrogenase

Sun, D.; Davidson, V.L. Inter-subunit cross-linking of methylamine dehydrogenase by cyclopropylamine requires residue alphaPhe55 (2002), FEBS Lett., 517, 172-174.
Organisms: Paracoccus denitrificans
Inhibitors (-): cyclopropylamine (mechanism-based inhibitor. The resulting inactivation is accompanied by the formation of a covalent cross-link between the alpha and beta subunits of the enzyme. No cross-linking is seen with mutant enzymes alphaF55A or alphaF55I mutant enzymes. With mutant enzyme alphaF55E cross-linking of subunits is observed)
Variants: alphaF55A (inactivation by the mechanism-based inhibitor cyclopropylamine is accompanied by the formation of a covalent cross-link between the alpha and beta subunits of the enzyme. No cross-linking is seen with mutant enzymes alphaF55A or alphaF55I mutant enzymes); alphaF55I (inactivation by the mechanism-based inhibitor cyclopropylamine is accompanied by the formation of a covalent cross-link between the alpha and beta subunits of the enzyme. No cross-linking is seen with mutant enzymes alphaF55A or alphaF55I mutant enzymes)

Wang, Y.; Sun, D.; Davidson, V.L. Use of indirect site-directed mutagenesis to alter the substrate specificity of methylamine dehydrogenase (2002), J. Biol. Chem., 277, 4119-4122.
Organisms: Paracoccus denitrificans
Substrates and products: 1,6-diaminohexane + acceptor + H2O -> ? (acceptor: phenazine ethosulfate/2,6-dichlorophenolindophenol); 1,7-diaminoheptane + acceptor + H2O -> ? (acceptor: phenazine ethosulfate/2,6-dichlorophenolindophenol); 1-aminopentane + acceptor + H2O -> pentanal + NH3 + reduced acceptor (acceptor: phenazine ethosulfate/2,6-dichlorophenolindophenol); butylamine + acceptor + H2O -> butanal + NH3 + reduced acceptor (acceptor: phenazine ethosulfate/2,6-dichlorophenolindophenol); ethylamine + acceptor + H2O -> acetaldehyde + NH3 + reduced acceptor (acceptor: phenazine ethosulfate/2,6-dichlorophenolindophenol); methylamine + acceptor + H2O -> formaldehyde + NH3 + reduced acceptor (acceptor: phenazine ethosulfate/2,6-dichlorophenolindophenol); propylamine + acceptor + H2O -> propionaldehyde + NH3 + reduced acceptor (acceptor: phenazine ethosulfate/2,6-dichlorophenolindophenol)
KM: 0.004 mM for 1-aminopentane (pH 7.5, 30°C, mutant enzyme betaI107N); 0.006 mM for Propylamine (pH 7.5, 30°C, mutant enzyme betaI107V); 0.007 mM for 1,7-Diaminoheptane (pH 7.5, 30°C, mutant enzyme alphaF55A); 0.007 mM for Butylamine (pH 7.5, 30°C, mutant enzyme betaI107N); 0.008 mM for Propylamine (pH 7.5, 30°C, mutant enzyme betaI107N); 0.009 mM for methylamine (pH 7.5, 30°C, wild-type enzyme); 0.019 mM for ethylamine (pH 7.5, 30°C, wild-type enzyme); 0.021 mM for 1,6-diaminohexane (pH 7.5, 30°C, mutant enzyme alphaF55A); 0.031 mM for 1,6-diaminohexane (pH 7.5, 30°C, mutant enzyme betaI107N); 0.036 mM for Propylamine (pH 7.5, 30°C, wild-type enzyme); 0.047 mM for 1-aminopentane (pH 7.5, 30°C, mutant enzyme alphaF55A); 0.057 mM for 1,7-Diaminoheptane (pH 7.5, 30°C, mutant enzyme alphaF55I); 0.06 mM for methylamine (pH 7.5, 30°C, mutant enzyme alphaF55I); 0.068 mM for 1,7-Diaminoheptane (pH 7.5, 30°C, mutant enzyme betaI107N); 0.069 mM for methylamine (pH 7.5, 30°C, mutant enzyme betaI107V); 0.088 mM for Butylamine (pH 7.5, 30°C, mutant enzyme betaI107V); 0.099 mM for 1,6-diaminohexane (pH 7.5, 30°C, mutant enzyme alphaF55I); 0.13 mM for 1-aminopentane (pH 7.5, 30°C, mutant enzyme betaI107V); 0.17 mM for 1,6-diaminohexane (pH 7.5, 30°C, mutant enzyme betaI107V); 0.2 mM for Propylamine (pH 7.5, 30°C, mutant enzyme alphaF55I); 0.24 mM for Butylamine (pH 7.5, 30°C, mutant enzyme alphaF55A); 0.25 mM for 1-aminopentane (pH 7.5, 30°C, mutant enzyme alphaF55I); 0.25 mM for methylamine (pH 7.5, 30°C, mutant enzyme betaI107N); 0.29 mM for 1,7-Diaminoheptane (pH 7.5, 30°C, mutant enzyme betaI107V); 0.34 mM for ethylamine (pH 7.5, 30°C, mutant enzyme betaI107V); 0.36 mM for ethylamine (pH 7.5, 30°C, mutant enzyme alphaF55I); 0.37 mM for Butylamine (pH 7.5, 30°C, mutant enzyme alphaF55I); 0.38 mM for 1,7-Diaminoheptane (pH 7.5, 30°C, wild-type enzyme); 0.72 mM for 1,6-diaminohexane (pH 7.5, 30°C, wild-type enzyme); 0.84 mM for ethylamine (pH 7.5, 30°C, mutant enzyme betaI107N); 0.87 mM for Butylamine (pH 7.5, 30°C, wild-type enzyme); 1.3 mM for Propylamine (pH 7.5, 30°C, mutant enzyme alphaF55A); 2.5 mM for 1-aminopentane (pH 7.5, 30°C, wild-type enzyme); 9.2 mM for ethylamine (pH 7.5, 30°C, mutant enzyme alphaF55A); 14.9 mM for methylamine (pH 7.5, 30°C, mutant enzyme alphaF55A)
kcat: 2 s-1 for methylamine (pH 7.5, 30°C, mutant enzyme alphaF55I); 3.1 s-1 for Propylamine (pH 7.5, 30°C, mutant enzyme betaI107V); 3.4 s-1 for 1,6-diaminohexane (pH 7.5, 30°C, mutant enzyme alphaF55I); 3.4 s-1 for 1,7-Diaminoheptane (pH 7.5, 30°C, mutant enzyme alphaF55I); 3.4 s-1 for 1-aminopentane (pH 7.5, 30°C, mutant enzyme betaI107V); 4.1 s-1 for Propylamine (pH 7.5, 30°C, mutant enzyme betaI107N); 4.2 s-1 for Butylamine (pH 7.5, 30°C, mutant enzyme betaI107N); 4.2 s-1 for 1-aminopentane (pH 7.5, 30°C, mutant enzyme betaI107N); 4.5 s-1 for ethylamine (pH 7.5, 30°C, mutant enzyme betaI107N); 5.2 s-1 for Propylamine (pH 7.5, 30°C, mutant enzyme alphaF55I); 5.4 s-1 for Butylamine (pH 7.5, 30°C, mutant enzyme alphaF55I); 5.4 s-1 for 1-aminopentane (pH 7.5, 30°C, mutant enzyme alphaF55I); 6.2 s-1 for ethylamine (pH 7.5, 30°C, mutant enzyme betaI107V); 14 s-1 for Butylamine (pH 7.5, 30°C, mutant enzyme betaI107V); 15 s-1 for ethylamine (pH 7.5, 30°C, mutant enzyme alphaF55I); 15 s-1 for 1,7-Diaminoheptane (pH 7.5, 30°C, mutant enzyme betaI107N); 16 s-1 for 1,6-diaminohexane (pH 7.5, 30°C, mutant enzyme betaI107N); 17 s-1 for 1,6-diaminohexane (pH 7.5, 30°C, wild-type enzyme); 17 s-1 for 1-aminopentane (pH 7.5, 30°C, wild-type enzyme); 19 s-1 for 1,7-Diaminoheptane (pH 7.5, 30°C, mutant enzyme betaI107V); 20 s-1 for 1-aminopentane (pH 7.5, 30°C, mutant enzyme alphaF55A); 20 s-1 for methylamine (pH 7.5, 30°C, mutant enzyme betaI107V); 22 s-1 for Butylamine (pH 7.5, 30°C, wild-type enzyme); 23 s-1 for ethylamine (pH 7.5, 30°C, mutant enzyme alphaF55A); 24 s-1 for Propylamine (pH 7.5, 30°C, mutant enzyme alphaF55A); 24 s-1 for ethylamine (pH 7.5, 30°C, wild-type enzyme); 26 s-1 for 1,6-diaminohexane (pH 7.5, 30°C, mutant enzyme betaI107V); 27 s-1 for Propylamine (pH 7.5, 30°C, wild-type enzyme); 27 s-1 for 1,7-Diaminoheptane (pH 7.5, 30°C, wild-type enzyme); 30 s-1 for methylamine (pH 7.5, 30°C, wild-type enzyme); 32 s-1 for 1,7-Diaminoheptane (pH 7.5, 30°C, mutant enzyme alphaF55A); 34 s-1 for Butylamine (pH 7.5, 30°C, mutant enzyme alphaF55A); 34 s-1 for methylamine (pH 7.5, 30°C, mutant enzyme betaI107N); 43 s-1 for 1,6-diaminohexane (pH 7.5, 30°C, mutant enzyme alphaF55A); 77 s-1 for methylamine (pH 7.5, 30°C, mutant enzyme alphaF55A)
Variants: alphaF55A (1656fold increase in Km-value for methylamine compared to wild-type enzyme, 484fold increase in Km-value for ethylamine compared to wild-type enzyme, 36fold increase in Km-value for propylamine compared to wild-type enzyme, 3.6fold decrease in Km-value for butylamine compared to wild-type enzyme, 53.2fold decrease in Km-value for 1-aminopentane compared to wild-type enzyme, 34.3fold decrease in Km-value for 1-6-diaminohexane compared to wild-type enzyme, 54.3fold decrease in Km-value for 1,7-diaminoheptane compared to wild-type enzyme); alphaF55I (1.2fold decrease in Km-value for methylamine compared to wild-type enzyme, 18.9fold increase in Km-value for ethylamine compared to wild-type enzyme, 5.6fold increase in Km-value for propylamine compared to wild-type enzyme, 4.2fold decrease in Km-value for butylamine compared to wild-type enzyme, 10fold decrease in Km-value for 1-aminopentane compared to wild-type enzyme, 7.3fold decrease in Km-value for 1-6-diaminohexane compared to wild-type enzyme, 6.7fold decrease in Km-value for 1,7-diaminoheptane compared to wild-type enzym. Ability to discriminate between amines of different chain length is abolished); betaI107N (27.8fold increase in Km-value for methylamine compared to wild-type enzyme, 44.2fold increase in Km-value for ethylamine compared to wild-type enzyme, 8.5fold decrease in Km-value for propylamine compared to wild-type enzyme, 124fold decrease in Km-value for butylamine compared to wild-type enzyme, 62.5fold decrease in Km-value for 1-aminopentane compared to wild-type enzyme, 23.2fold decrease in Km-value for 1-6-diaminohexane compared to wild-type enzyme, 5.6fold decrease in Km-value for 1,7-diaminoheptane compared to wild-type enzyme. Mutant enzyme exhibity a strong preference for 1-aminopentane compared to strong preference for methylamine of the wild-type enzyme); betaI107V (mutant enzyme exhibits a strong preference for propylamine compared to strong preference for methylamine of the wild-type enzyme. 7.7fold increase in Km-value for methylamine compared to wild-type enzyme, 17.9fold increase in Km-value for ethylamine compared to wild-type enzyme, 6fold decrease in Km-value for propylamine compared to wild-type enzyme, 9.9fold decrease in Km-value for butylamine compared to wild-type enzyme, 19.2fold decrease in Km-value for 1-aminopentane compared to wild-type enzyme, 4.2fold decrease in Km-value for 1-6-diaminohexane compared to wild-type enzyme, 1.3fold decrease in Km-value for 1,7-diaminoheptane compared to wild-type enzyme)